Polypeptide chain elongation in Staphylococcus epidermidis (strain ATCC 12228 / FDA PCI 1200)

Class: Protein biosynthesis

Member: Elongation factor P, gene efp (SE_1213), UniProt Q8CP34
  Location: Cytoplasm
  Function: Involved in peptide bond synthesis. Stimulates efficient translation and peptide-bond synthesis on native or reconstituted 70S ribosomes in vitro. Probably functions indirectly by altering the affinity of the ribosome for aminoacyl-tRNA, thus increasing their reactivity as acceptors for peptidyl transferase.
  Evidence for the pathway: by sequence model
